Paper: PMC7332868
Pathway figure: Structure-based virtual screening and molecular dynamics simulation of SARS-CoV-2 Guanine-N7 methyltransferase (nsp14) for identifying antiviral inhibitors against COVID-19
